Nr5a1, nuclear receptor subfamily 5, group A, member 1 (Mus musculus)
============================================================

Lipid-related gene in the LIPID MAPS Proteome Database (LMP001264). Gene ID 26423. UniProt P33242.

Synonyms: Ad4BP; ELP; ELP-3; Ftz-F1; Ftzf1; SF-1; SF1
Alternate names: steroidogenic factor 1; STF-1; adrenal 4-binding protein; embryonal LTR-binding protein; fushi tarazu 1 factor homolog; fushi tarazu factor homolog 1; steroid hormone receptor Ad4BP; steroid hydroxylase positive regulator; embryonal long terminal repeat-binding protein
Map Location: 2 B 2 24.42 cM
Function: Transcriptional activator. Seems to be essential for sexual differentiation and formation of the primary steroidogenic tissues. Binds to the Ad4 site found in the promoter region of steroidogenic P450 genes such as CYP11A, CYP11B and CYP21B. Also regulates the AMH/Muellerian inhibiting substance gene as well as the AHCH and STAR genes. 5'-YCAAGGYC-3' and 5'-RRAGGTCA-3' are the consensus sequences for the recognition by NR5A1. The SFPQ-NONO- NR5A1 complex binds to the CYP17 promoter and regulates basal and cAMP-dependent transcriptional avtivity (By similarity). Transcription repressor of the Moloney leukemia virus long terminal repeat in undifferentiated murine embryonal carcinoma cells. Binds phosphatidylcholine and phospholipids with a phosphatidylinositol (PI) headgroup, in particular phosphatidyl(3,4)bisphosphate, phosphatidyl(3,5)bisphosphate and phosphatidyl(3,4,5)triphosphate. Activated by the phosphorylation of NR5A1 by HIPK3 leading to increased steroidogenic gene expression upon cAMP signaling pathway stimulation. {ECO:0000250, ECO:0000269 PubMed:17210646, ECO:0000269 PubMed:18988706}.
Ptm: Acetylation stimulates the transcriptional activity. {ECO:0000250}.
Ptm: Phosphorylated on Ser-203 by CDK7. This phosphorylation promotes transcriptional activity (By similarity). {ECO:0000250}.
Ptm: Sumoylation reduces CDK7-mediated phosophorylation on Ser- 203. {ECO:0000250}.
Similarity: Belongs to the nuclear hormone receptor family. NR5 subfamily. {ECO:0000305}.
Similarity: Contains 1 nuclear receptor DNA-binding domain. {ECO:0000255 PROSITE-ProRule:PRU00407}.
Subcellular Location: Nucleus.
Subunit: Binds DNA as a monomer (By similarity). Part of a complex consisting of SFPQ, NONO and NR5A1. Interacts with DGKQ and CDK7 (By similarity). Interacts with NR0B2, NCOA2 and PPARGC1A. Binds to and activated by HIPK3. {ECO:0000250, ECO:0000269 PubMed:15707893, ECO:0000269 PubMed:15721253, ECO:0000269 PubMed:17210646, ECO:0000269 PubMed:18988706, ECO:0000269 PubMed:8395013}.
Reactome pathways: Nuclear Receptor transcription pathway
GO function: chromatin binding (IDA); DNA binding (IDA); double-stranded DNA binding (IEA); phospholipid binding (IEA); RNA polymerase II distal enhancer sequence-specific DNA binding transcription factor activity (IEA); sequence-specific DNA binding (IEA); steroid hormone receptor activity (IEA); zinc ion binding (IEA)
GO process: adrenal gland development (IMP); cell differentiation (IGI); hormone metabolic process (IMP); luteinization (IMP); maintenance of protein location in nucleus (IDA); male gonad development (IMP); multicellular organismal aging (IMP); negative regulation of female gonad development (IMP); positive regulation of male gonad development (IMP); positive regulation of transcription, DNA-templated (IMP); positive regulation of transcription from RNA polymerase II promoter (IDA); regulation of transcription, DNA-templated (IDA); regulation of transcription from RNA polymerase II promoter (IDA); reproductive process (IMP); tissue development (IMP)
GO component: nucleus (IDA)
Domains: Nuclear hormone receptor, ligand-binding; Nuclear hormone receptor, ligand-binding, core; Steroid hormone receptor; Steroidogenic_factor_1; Zinc finger, NHR/GATA-type; Zinc finger, nuclear hormone receptor-type